FEN1: innate immunity interactions
Curated in InnateDB. Organism: Homo sapiens.

APP interacts with FEN1 (physical association). protein array, PMID 21832049